# yicJI

Organism: Escherichia coli K-12 MG1655
Source: RegulonDB 14.5
Location: 3832219-3835929, reverse strand
Promoter sequences: the transcription start is the capital letter

Genes in order:
1. yicJ (b3657): putative xyloside transporter YicJ
2. yicI (b3656): α-D-xyloside xylohydrolase

Transcription units:
- yicJ, yicI, from promoter yicJp (sigma24), start -735 from yicJ, sequence aaaacaagttgatttgatatattaaatgaacaaattaatcttgatggcagtctgattattGgtgaagtttatagtcagttt. Weak evidence.
